Organism: Homo sapiens

Regulation collected from pathway and interaction resources:
SYT1 (Synaptotagmin-1) activates [this gene product] [CA1, Cui2007, Wang; PMID 1321498, 7559535]
TXLNA (Alpha-taxilin) acts on [this gene product] [Cellinker, HINT, ICELLNET; PMID 12558796, 33961781]
CAMK2A (Calcium/calmodulin-dependent protein kinase type II subunit alpha) inhibits [this gene product] [CA1, Cui2007, Wang; PMID 11978810]
CSNK1G1 (Casein kinase I isoform gamma-1) activates [this gene product] [CA1, Cui2007, Wang; PMID 11846792]
DAPK1 (Death-associated protein kinase 1) inhibits [this gene product] [CA1, Cui2007, Wang; PMID 12730201]
GNB2 (Guanine nucleotide-binding protein G(I)/G(S)/G(T) subunit beta-2) activates [this gene product] [CA1; PMID 10692440]
SNPH (Syntaphilin) inhibits [this gene product] [CA1, Cui2007, Wang; PMID 10707983]
STXBP6 (Syntaxin-binding protein 6) inhibits [this gene product] [CA1, Cui2007, Wang; PMID 12145319]
UNC13B (Protein unc-13 homolog B) activates [this gene product] [CA1, Cui2007, Wang; PMID 8999968]
FOXP3 (Forkhead box protein P3) regulates transcription of [this gene product] [HTRIdb; PMID 20554955]
Binding partners, no direction known: CACNA1A [CA1, Cui2007, Wang; PMID 8524397, 9593683]; CAV1 [CA1, Cui2007, Wang; PMID 11883949]; CDK5 [CA1, Cui2007, Wang; PMID 9478941]; CPLX1 [CA1, Cui2007, Wang; PMID 7553862]; NAPB [HuRI, IntAct; PMID 25416956, 29892012, 31515488, 32296183]; SLC1A3 [CA1, Cui2007, Wang; PMID 9698305]; SNAP23 [HINT, HPRD, IntAct, Lit-BM-17; PMID 12828989, 26359495, 26553929, 33961781, 8663154, 9168999, 9852078, 9701566]; SNAP25 [Cui2007, HINT, HPRD, Wang; PMID 8663154, 9852078, 7768895]; SNAP29 [HINT, HPRD, HuRI, IntAct, Lit-BM-17; PMID 33961781, 9852078, 32296183]; STX4 [HuRI, IntAct; PMID 25416956, 29892012, 31515488, 32296183]; STX5 [HINT, HuRI, IntAct; PMID 33961781, 32296183]; STXBP1 [HINT, HPRD, SPIKE, Wang; PMID 33961781, 35271311, 17363971, 9045631]; STXBP2 [HINT, HPRD; PMID 33961781, 35271311, 10788461, 12198139, 7598732, 9701566]; TRPC3 [HPRD, TRIP; PMID 15623527, 15327778]; VAMP1 [CA1, Cui2007, Wang; PMID 8108733]; VAMP2 [HINT, Lit-BM-17; PMID 12828989, 33961781, 26186194]; VAMP3 [HINT, HPRD, Lit-BM-17; PMID 12828989, 33961781, 9614185, 9701566, 26186194, 26553929]

Intercellular roles and location: intracellular, plasma membrane, receptor, transmembrane, transmembrane predicted

Target: STX3
Identifier: Q13277
Protein name: Syntaxin-3